OR52N5 (olfactory receptor, family 52, subfamily N, member 5)
Signalling relations curated in SPIKE. Organism: Homo sapiens.

Member of: Olfactory receptors-F52 (family)